# Nav1.2 voltage-gated sodium channel complex, SCN1B-SCN2B variant
Organism: Homo sapiens
Complex Portal accession: CPX-8643
Assembly: Heterotrimer

Voltage-gated sodium (Nav) channel required for the initiation and transmission of electrical impulses and carries Na+ inward across an excitable membrane. SNCA2 channels are found primarily in the central nervous system.

Properties: The heterotrimeric channel consists of a single pore-forming alpha subunit, a non-covalently linked beta1 or beta3 subunit, and a covalently disulfide-linked beta2 or beta4 subunit. The alpha-subunit has 24 transmembrane segments organized into four domains, each of which contains 6 segments (S1-S6). The first four segments (S1-S4) of each domain form the voltage-sensor domain, and S5, S6 and the pore-loop between them form the central pore through which Na+ ions travel down their electrochemical gradient..The intracellular ends of the four pore-lining S6 helices form an activation gate at the intracellular surface of the membrane whilst the loop connecting domains III and IV forms an inactivation gate.

Gene Ontology: voltage-gated sodium channel complex (GO:0001518); membrane depolarization during action potential (GO:0086010); voltage-gated sodium channel activity (GO:0005248)

Components:
- SCN2B (Sodium channel regulatory subunit beta-2, UniProt O60939), 1 copy
- SCN1B (Sodium channel regulatory subunit beta-1, UniProt Q07699), 1 copy
- SCN2A (Sodium channel protein type 2 subunit alpha, UniProt Q99250), 1 copy

Disease: A complex neurodevelopmental disorder characterized by a range of developmental delays and epileptic encephalopathy phenotypes. Seizure onset is variable and intellectual disability is variable in presence and severity [MONDO:0100062].; An autosomal dominant neurologic disorder characterized by episodic ataxia manifesting in the first years of life, early-onset seizures, difficulty walking, dizziness, slurred speech, headache, vomiting, and pain. The duration of ataxic episodes is heterogeneous. Most patients show episodes lasting minutes to maximum several hours, but periods lasting days up to weeks have been reported. Some patients have mildly delayed development with speech delay and/or autistic features or mildly impaired intellectual development [MONDO:0030064].
Rhea reactions: RHEA:34963
Reactome: R-HSA-443632
Evidence: biological system reconstruction evidence based on paralogy evidence used in manual assertion (ECO:0005546)
References: PMID 22473783, PMID 22992729